kmo (ZFIN:ZDB-GENE-030424-4)
Organism: Danio rerio
Type: Gene Ontology causal activity model

Annotated activities:
- kmo acts causally upstream of or within podocyte development [PMID 27020856]
- kmo acts causally upstream of or within response to yeast [PMID 23947337]